Decreased, Aromatase (Cyp19a1) mRNA leads to Reduction, 17beta-estradiol synthesis by ovarian granulosa cells
Key event relationship 801, AOP-Wiki
Upstream event: Decreased, Aromatase (Cyp19a1) mRNA
Downstream event: Reduction, 17beta-estradiol synthesis by ovarian granulosa cells

Part of:
- Prolyl hydroxylase inhibition leading to reproductive dysfunction via increased HIF1 heterodimer formation (AOP 122)
- Unknown MIE leading to reproductive dysfunction via increased HIF-1alpha transcription (AOP 123)